Causal activity model. Organism: Mus musculus.

1. activity of Cert1 [mutant phenotype: PMID 24642596]
   part of: ER to Golgi ceramide transport [PMID 24642596]

Gene products: Cert1

Model: PMID-24642596-KRC Cert